Organism: Alcaligenaceae
Source: RegPrecise 3
Regulator type: Transcription factor
Regulation mode: repressor
Genomes: Bordetella bronchiseptica RB50 (3 genes); Bordetella petrii DSM 12804 (3 genes); Bordetella avium 197N (3 genes)
Most common sites: TTAGCACTCGTCGCCGGTGAGTGCTAA, TTAGCACTCGATTGCGTGGAGTGCTAA, TTAGCACTCGCACATAGAGAGTGCTAA, TTAGCACTCGCTGCCGGTGAGTGCTAA, TTAGCACTCAACCATTTGGAGTGCTAA

Regulated gene orthologs, most conserved first:
- rpoH (Heat shock response RNA polymerase sigma factor RpoH (Sigma 32)): 3 of 3 genomes (BB4835, Bpet0159, BAV3285)
- groS (Heat shock protein 60 family co-chaperone GroES): 3 of 3 genomes (BB0963, Bpet3931, BAV0580)
- groL (Heat shock protein 60 family chaperone GroEL): 3 of 3 genomes (BB0962, Bpet3932, BAV0579)

Regulog: HrcA - Alcaligenaceae
Biological process: Heat shock response
Effector: Heat shock
Regulator family: HrcA
